hsa-miR-29b-3p
Homo sapiens, DIANA-TarBase

Experimentally supported targets (455):
TNRC18, TNRC6A, RNF122, GPCPD1, MDM2, BNIP2, EIF2S1, ACOT11, XKR7, ITPRIPL2, USP37, COL1A2, POMGNT1, FBXW7, LAMC2, IARS2, BTBD7, VCL, CAV2, ERC1, GDA, CHM, DTWD2, NRAS, POLR3B,
MMP16, ERAP1, RBM28, NRIP1, TKT, HDAC4, TPK1, KCNJ6, POU2F2, PDHB, ATP2B4, RUNDC1, ZFYVE26, MRPL17, SPTAN1, PCGF3, OTULIN, ZNF292, THEMIS2, SEC31A, NOTCH2, ABHD13, CEMIP2, GARRE1, PPP1R15B,
TUBD1, NXF1, SH3PXD2A, CTNND1, NUDT3, PRPF40A, XPNPEP1, ATG9A, VPS37C, ATAD2B, CPSF7, BMF, TACC1, SWAP70, CCPG1, PIAS2, ZNF518B, ANKRD13A, MSL3, LUZP1, HIVEP3, COL6A2, TAF11, SOWAHC, FAM193B,
BUB1, SYT16, COL5A1, AP2B1, NBEA, DIAPH2, IFIH1, KMT5B, MTHFD2, NFIB, FAM20C, OTUD7B, RCAN3, CBX6, CCNI2, HMGCLL1, EFTUD2, PIKFYVE, SEC23A, GLG1, GPI, RNF168, HYCC1, TMEM127, MMP2,
FBN1, MGAT4A, CDK6, RALGPS1, EEFSEC, HMGA2, ARNT, BAX, SPEN, CAND1, MACROH2A1, MBD4, SCD, COL4A5, CCSER1, WDHD1, CEMIP, STX12, CD248, CLMN, LIF, APC, SCAF11, SKI, P3H1,
R3HDM4, PTPRM, SERPINH1, PCSK5, MLXIP, ARPC2, COL1A1, SMAD2, PRMT6, PI15, LMNB1, SLC43A2, RMND5A, GIT2, HECTD4, FOXO3, TOP2A, CACUL1, TSPAN1, ZMIZ1, NPC1, PAN2, FAM167A, REV3L, CALM3,
ATP6V1A, SLC25A13, PDCD4, SLC16A3, ANKRD28, REL, RIT1, PAG1, MRPL50, DDOST, LTN1, SLC31A1, FITM2, BCL9L, RIC1, TRAM2, PRDM1, CAVIN1, TNFAIP3, COL5A2, YBX3, ITGA5, BST2, ARL5B, TET2,
ZNF200, PDCL, HBP1, VEGFA, ERCC6, PFKM, REV1, COL7A1, ARSB, ELN, RNF123, MPZL3, HAS2, HERC1, MTSS2, TASOR, URGCP, FZD5, IFT70B, RUSC1, ZFP36L1, SIKE1, TUBGCP3, TSPAN8, GIGYF2,
NOVA1, ZSCAN25, CDKN1A, CCNB1IP1, ABCB6, ELOVL4, NAV3, KIAA1671, AMMECR1L, CPT2, RBM12, MMP15, RFX6, LPAR1, WDR41, CYCS, ZFP36, ATAD2, SPTLC2, MARCHF1, BTG2, MAZ, CHTOP, NRBP1, PTP4A1,
DOT1L, STX16, PDE7B, MICB, SPDL1, PLAG1, CORO1C, MPHOSPH9, ARCN1, TGFB2, HMGCR, PCDHA9, DNMT3A, TPM1, SH3GL1, CTDSPL2, DHX16, BMP1, FRS2, MMP24, RNF138, DHX9, CAPRIN1, DDX21, NREP,
CFAP20, RNF152, EIF4G2, CD93, GAN, ANO5, FBXW2, COL19A1, ANKEF1, BAG6, MARK3, HELZ, CSNK1G1, STRN, THOP1, DUSP2, CHST10, NAV1, DYNLT1, SC5D, SESTD1, STMP1, BBX, SMARCA1, MEST,
TMEM178B, DCTN1, MAFB, PTEN, ANKRD17, VCPKMT, APOOL, C2orf68, KCTD5, DENND4A, MORF4L1, OSTC, GLUD2, E2F7, HIPK1, SOX12, VPS13A, RNF19A, HNRNPF, GPX7, FBN2, CASP8, KDM5B, CLDN1, MIB1,
SPAG9, PMP22, DPYSL2, FEM1B, COL3A1, BMPER, PANK3, KLF4, LIMA1, LATS1, ISG20L2, RP11-407N17.3, ZBTB41, ALG13, ATP11B, CRYBG1, USP10, CD276, NOL11, DICER1, ZNF518A, AP1G1, RNF141, ING3, THAP2,
IFI16, OBSL1, MAPK8, PTX3, ZNF282, NYAP2, SNX11, MED13L, SRPX, SACK1H, KMT5C, COX7A2L, FAM120A, RGS1, SPARC, ABCB1, DDX3Y, GID8, EIF5A2, STMN2, CHDH, TMED2, SAMTOR, MOB1A, CCSAP,
KIAA1586, FNDC3B, ADAM12, SBNO1, NKIRAS2, COL6A3, TMTC3, LRIG3, MORF4L2, DDX3X, SH3PXD2B, MCL1, HINT3, ARID2, SYT7, SLC35B4, SND1, SMS, LOXL2, ZBTB5, LARS1, SERPINB9, TASOR2, NEXMIF, ANKRD11,
SLC16A1, FAM13B, RLF, TET3, CUEDC1, LAMA2, LAMTOR1, MAPK6, KCTD20, RORA, AFAP1, NDST1, COL5A3, CCND2, HSPD1, BRI3BP, H2BC8, FSTL1, SLC25A17, IREB2, COL6A1, NUFIP2, SLC2A3, NSD1, WDFY1,
FAT1, LDAF1, PIGS, MEF2C, CDC42, CCNT2, NUCKS1, RELA, CPEB3, ASTE1, ANKRD13B, TRIM44, EHD2, JMJD1C, SMARCC1, STK38L, DDX17, PIK3R1, TSPAN14, CNOT1, ATM, MKI67, CNN2, CHIC2, TUT7,
AMPD3, BRWD3, LAMC1, AASDHPPT, ANXA5, DNM3, MAGOHB, RSL24D1, COL15A1, ACO1, MAP4K4, EMP1, TNFRSF1A, CASP7, PALM2AKAP2, MCCC2, SLC25A5, SASH1, INSIG1, VDAC1, FEM1C, BAK1, MRFAP1, NKTR, SLC39A9,
MACC1, SLC41A3, IBTK, ZRANB1, ZNF318
